Pathway: coenzyme A biosynthesis
Organism: Thermosynechococcus vestitus (strain NIES-2133 / IAM M-273 / BP-1)

Class: Cofactor biosynthesis

Sub-pathway: CoA from (R)-pantothenate
Step 1 of 5: Type III pantothenate kinase, gene coaX (tll1149), UniProt Q8DJS3, EC 2.7.1.33
  (R)-pantothenate + ATP = (R)-4'-phosphopantothenate + ADP + H(+) [RHEA:16373]
  Cofactors: NH4(+), K(+)
  Location: Cytoplasm
  Function: Catalyzes the phosphorylation of pantothenate (Pan), the first step in CoA biosynthesis.
  Evidence for the pathway: by sequence model
Step 4 of 5: Phosphopantetheine adenylyltransferase, gene coaD (tlr1165), UniProt Q8DJQ7, EC 2.7.7.3
  (R)-4'-phosphopantetheine + ATP + H(+) = 3'-dephospho-CoA + diphosphate [RHEA:19801]
  Cofactors: Mg(2+)
  Location: Cytoplasm
  Evidence for the pathway: by sequence model
Step 5 of 5: Dephospho-CoA kinase, gene coaE (tlr0898), UniProt Q8DKG1, EC 2.7.1.24
  3'-dephospho-CoA + ATP = ADP + CoA + H(+) [RHEA:18245]
  Location: Cytoplasm
  Function: Catalyzes the phosphorylation of the 3'-hydroxyl group of dephosphocoenzyme A to form coenzyme A.
  Evidence for the pathway: by sequence model
